Organism: Homo sapiens
Category: Metabolic

Proteins:
Alpha-lactalbumin (LALBA, P00709)

Genes in the diagram:
CSTB

Compounds and other labels in the diagram:
Amino acids; Protein

References:
PMID 6285305, PMID 2954544, PMID 15489334

Pathway: alpha-Lactalbumin Drug Metabolism (SMP0129719)